Mrps23 (MGI:MGI:1928138)
GO-CAM causal activity model. Organism: Mus musculus.

Annotated activities:
- Mrps23 has structural constituent of ribosome [sequence similarity: PMID 10938081]
Other statements:
- Mrps23 (located in mitochondrion) [high throughput direct assay: PMID 18614015]
- Mrps23 (part of mitochondrial small ribosomal subunit) [sequence similarity: PMID 10938081]